MNXR167292: reaction in the MetaNetX namespace

Reaction: (9Z,12Z,15Z,18Z,21Z)-tetracosapentaenoyl-CoA (MNXM1104016) + malonyl-CoA (MNXM1106093) + H(+) (MNXM1) = CO2 (MNXM13) + 3-oxo-(11Z,14Z,17Z,20Z,23Z)-hexacosapentaenoyl-CoA (MNXM146086) + CoA (MNXM727276)
Mass and charge balanced.
Compounds:
- (9Z,12Z,15Z,18Z,21Z)-tetracosapentaenoyl-CoA (MNXM1104016; chebi:74083), C45H68N7O17P3S, charge -4, SMILES CC/C=C\C/C=C\C/C=C\C/C=C\C/C=C\CCCCCCCC(=O)SCCNC(=O)CCNC(=O)[C@H](O)C(C)(C)COP(=O)([O-])OP(=O)([O-])OC[C@H]1O[C@@H](N2C=NC3=C2N=CN=C3N)[C@H](O)[C@@H]1OP(=O)([O-])[O-]
- malonyl-CoA (MNXM1106093; chebi:57384), C24H33N7O19P3S, charge -5, SMILES CC(C)(COP(=O)([O-])OP(=O)([O-])OC[C@H]1O[C@@H](N2C=NC3=C2N=CN=C3N)[C@H](O)[C@@H]1OP(=O)([O-])[O-])[C@@H](O)C(=O)NCCC(=O)NCCSC(=O)CC(=O)[O-]
- H(+) (MNXM1; mnx:PROTON), H, charge 1, SMILES [H+]
- CO2 (MNXM13; chebi:16526), CO2, charge 0, SMILES O=C=O
- 3-oxo-(11Z,14Z,17Z,20Z,23Z)-hexacosapentaenoyl-CoA (MNXM146086; chebi:74663), C47H70N7O18P3S, charge -4, SMILES CC/C=C\C/C=C\C/C=C\C/C=C\C/C=C\CCCCCCCC(=O)CC(=O)SCCNC(=O)CCNC(=O)[C@H](O)C(C)(C)COP(=O)([O-])OP(=O)([O-])OC[C@H]1O[C@@H](N2C=NC3=C2N=CN=C3N)[C@H](O)[C@@H]1OP(=O)([O-])[O-]
- CoA (MNXM727276; chebi:57287), C21H32N7O16P3S, charge -4, SMILES CC(C)(COP(=O)([O-])OP(=O)([O-])OC[C@H]1O[C@@H](N2C=NC3=C2N=CN=C3N)[C@H](O)[C@@H]1OP(=O)([O-])[O-])[C@@H](O)C(=O)NCCC(=O)NCCS

The same reaction in each source database:
- Rhea 37243: (9Z,12Z,15Z,18Z,21Z)-tetracosapentaenoyl-CoA + malonyl-CoA + H(+) = 3-oxo-(11Z,14Z,17Z,20Z,23Z)-hexacosapentaenoyl-CoA + CO2 + CoA
